Organism: Vibrio splendidus LGP32
Source: RegPrecise 3
Regulator type: Transcription factor
Regulation mode: repressor
Size: 2 genes in 1 operons
Method: comparative genomics reconstruction; positions are relative to the first gene's start codon

Regulated operons:
Operon treB-treC
  Sites: TAATGGGACTGTTCCCATTT at -122 (score 6.7); AATTGGGAATGTTCCCATTA at -67 (score 6.4)
  treB (VS_2378): PTS system, trehalose-specific IIB component (EC 2.7.1.69) / PTS system, trehalose-specific IIC component (EC 2.7.1.69)
  treC (VS_2377): Trehalose-6-phosphate hydrolase (EC 3.2.1.93)

Regulon: TreR regulon
Biological process: Trehalose utilization
Effector: Trehalose-6-phosphate
Regulator family: LacI
Regulator locus tag: VS_2379
Regulog: TreR - Vibrionales
